Candidate Homo sapiens genes, from OCR of the figure and alias matching: CS, TLR2, TIRAP, MYD88, NOD1, TLR9, IL1B, IRF3, CCR4, CCR6

Caption: Host immune response against P. aeruginosa infections in the pseudostratified respiratory epithelium. (a) Recognition of P. aeruginosa. Pathogen recognition receptors (PRRs) located on the immune cells (TLR2, TLR4, TLR5, TLR9) recognise the PAMPs of P. aeruginosa (Lipoprotein, LPS, flagellin, and CpG-DNA, respectively) and trigger the production of pro-inflammatory cytokines and chemokines. OMV endocytosis activates the NF-κB pathway. (b) Innate immune response. (i) Neutrophils, recruited in response to P. aeruginosa (ii) Macrophages, which phagocytise bacteria or dying neutrophils (iii) complement system (CS). (c) Adaptive immune response. A skewed Th2 response occurs during P. aeruginosa infection with high but inefficient antibody production. In addition, the production of sIgA seems to be relevant, as its levels may correlate with the status of Pseudomonas infection.
Paper: Understanding Pseudomonas aeruginosa–Host Interactions: The Ongoing Quest for an Efficacious Vaccine. Maite Sainz-Mejías, et al. Cells. 2020 Dec;9(12):2617. PMC7762141, F2
Pathway figure: Host immune response against P
